Storage protein biosynthesis

Organism: Oryza sativa
Source: Plant Reactome R-OSA-9626388

Part of: Regulatory network of nutrient accumulation

Seed storage proteins are grouped in 3 categories: water-soluble albumins, alcohol-soluble prolamins, salt-soluble globulins and glutelins based on solubility in different solvents. Rice seeds accumulate glutelins which account for 80% of total endosperm proteins (Wang et al., 2010).
Evidence (PubMed): 23582455, 18980953, 3360138, 2745459, 1680490